Pathway: GMP biosynthesis
Organism: Xanthomonas citri pv. citri (strain 306)

Class: Purine metabolism

Sub-pathway: GMP from XMP (L-Gln route)
Step 1 of 1: GMP synthase [glutamine-hydrolyzing], gene guaA (XAC2287), UniProt Q8PK88, EC 6.3.5.2
  XMP + L-glutamine + ATP + H2O = GMP + L-glutamate + AMP + diphosphate + 2 H(+) [RHEA:11680]
  Evidence for the pathway: by sequence model
